Transport (part 3 of 3)

ModelSEED model template for Gram-positive bacteria, version 7. Each reaction is followed by the functional roles that bring it into a model.

H+ [extracellular] + butanesulfonate [extracellular] <=> H+ [cytosol] + butanesulfonate [cytosol] (rxn12559; gapfilling)
H+ [extracellular] + Hypotaurine [extracellular] <=> H+ [cytosol] + Hypotaurine [cytosol] (rxn12560; gapfilling)
H+ [extracellular] + 3-Hydroxyisobutyrate [extracellular] <=> H+ [cytosol] + 3-Hydroxyisobutyrate [cytosol] (rxn12561; gapfilling)
2 H+ [extracellular] + Itaconate [extracellular] <=> 2 H+ [cytosol] + Itaconate [cytosol] (rxn12562; gapfilling)
H+ [extracellular] + Acetamide [extracellular] <=> H+ [cytosol] + Acetamide [cytosol] (rxn12563; gapfilling)
H+ [extracellular] + Biuret [extracellular] <=> H+ [cytosol] + Biuret [cytosol] (rxn12564; gapfilling)
H+ [extracellular] + 4-Hydroxybutanoate [extracellular] <=> H+ [cytosol] + 4-Hydroxybutanoate [cytosol] (rxn12565; gapfilling)
H+ [extracellular] + 5-Aminopentanoate [extracellular] <=> H+ [cytosol] + 5-Aminopentanoate [cytosol] (rxn12566; gapfilling)
H+ [cytosol] + 3-Sulfinoalanine [extracellular] <=> H+ [extracellular] + 3-Sulfinoalanine [cytosol] (rxn12567; gapfilling)
2 H+ [extracellular] + Ala-Gln [extracellular] <=> 2 H+ [cytosol] + Ala-Gln [cytosol] (rxn12568; gapfilling)
2 H+ [extracellular] + Malonate [extracellular] <=> 2 H+ [cytosol] + Malonate [cytosol] (rxn12569; gapfilling)
H+ [extracellular] + N-Acetylmethionine [extracellular] <=> H+ [cytosol] + N-Acetylmethionine [cytosol] (rxn12570; gapfilling)
H+ [extracellular] + Quinate [extracellular] <=> H+ [cytosol] + Quinate [cytosol] (rxn12571; gapfilling)
2 H+ [extracellular] + Citraconate [extracellular] <=> 2 H+ [cytosol] + Citraconate [cytosol] (rxn12572; gapfilling)
H+ [extracellular] + Epsilcapramine [extracellular] <=> H+ [cytosol] + Epsilcapramine [cytosol] (rxn12573; gapfilling)
H+ [extracellular] + D-Arabinose [extracellular] <=> H+ [cytosol] + D-Arabinose [cytosol] (rxn12574; gapfilling)
H+ [extracellular] + D-glucose-6-phosphate [extracellular] <=> H+ [cytosol] + D-glucose-6-phosphate [cytosol] (rxn12575; gapfilling)
  requires: Hexose phosphate transport protein UhpT
H+ [extracellular] + gly-pro-L [extracellular] <=> H+ [cytosol] + gly-pro-L [cytosol] (rxn12576; gapfilling)
H+ [extracellular] + Lipoamide [extracellular] <=> H+ [cytosol] + Lipoamide [cytosol] (rxn12577; gapfilling)
H+ [extracellular] + Ursin [extracellular] <=> H+ [cytosol] + Ursin [cytosol] (rxn12578; gapfilling)
H+ [extracellular] + Thyminose [extracellular] <=> H+ [cytosol] + Thyminose [cytosol] (rxn12579; gapfilling)
H+ [extracellular] + Phosphotyrosine [extracellular] <=> H+ [cytosol] + Phosphotyrosine [cytosol] (rxn12580; gapfilling)
H+ [extracellular] + Mannan [extracellular] <=> H+ [cytosol] + Mannan [cytosol] (rxn12581; gapfilling)
H+ [extracellular] + Glucose-1-phosphate [extracellular] <=> H+ [cytosol] + Glucose-1-phosphate [cytosol] (rxn12582; gapfilling)
H+ [extracellular] + Dulcose [extracellular] <=> H+ [cytosol] + Dulcose [cytosol] (rxn12583; gapfilling)
H+ [extracellular] + Sulfanilic acid [extracellular] <=> H+ [cytosol] + Sulfanilic acid [cytosol] (rxn12584; gapfilling)
H+ [extracellular] + 2-Hydroxybutyrate [extracellular] <=> H+ [cytosol] + 2-Hydroxybutyrate [cytosol] (rxn12585; gapfilling)
H+ [cytosol] + Octopamine [extracellular] <=> H+ [extracellular] + Octopamine [cytosol] (rxn12586; gapfilling)
H+ [extracellular] + D-Mannitol [extracellular] <=> H+ [cytosol] + D-Mannitol [cytosol] (rxn12587; gapfilling)
H+ [extracellular] + tricarballylate [extracellular] <=> H+ [cytosol] + tricarballylate [cytosol] (rxn12588; gapfilling)
H+ [extracellular] + SALC [extracellular] <=> H+ [cytosol] + SALC [cytosol] (rxn12589; gapfilling)
H+ [extracellular] + trans-4-Hydroxy-L-proline [extracellular] <=> H+ [cytosol] + trans-4-Hydroxy-L-proline [cytosol] (rxn12590; gapfilling)
2 H+ [extracellular] + Tartrate [extracellular] <=> 2 H+ [cytosol] + Tartrate [cytosol] (rxn12591; gapfilling)
H+ [extracellular] + methanesulfonate [extracellular] <=> H+ [cytosol] + methanesulfonate [cytosol] (rxn12592; gapfilling)
H+ [extracellular] + Laminarin [extracellular] <=> H+ [cytosol] + Laminarin [cytosol] (rxn12593; gapfilling)
2 H+ [extracellular] + Ala-His [extracellular] <=> 2 H+ [cytosol] + Ala-His [cytosol] (rxn12594; gapfilling)
H+ [extracellular] + Tween 20 [extracellular] <=> H+ [cytosol] + Tween 20 [cytosol] (rxn12595; gapfilling)
2 H+ [cytosol] + Agmatine [extracellular] <=> 2 H+ [extracellular] + Agmatine [cytosol] (rxn12597; gapfilling)
H+ [extracellular] + CELB [extracellular] <=> H+ [cytosol] + CELB [cytosol] (rxn12598; gapfilling)
2 H+ [extracellular] + Mucic acid [extracellular] <=> 2 H+ [cytosol] + Mucic acid [cytosol] (rxn12599; gapfilling)
H+ [extracellular] + gly-glu-L [extracellular] <=> H+ [cytosol] + gly-glu-L [cytosol] (rxn12600; gapfilling)
H+ [extracellular] + L-Cysteate [extracellular] <=> H+ [cytosol] + L-Cysteate [cytosol] (rxn12602; gapfilling)
H+ [extracellular] + L-Methionine S-oxide [extracellular] <=> H+ [cytosol] + L-Methionine S-oxide [cytosol] (rxn12603; gapfilling)
H+ [extracellular] + Urocanate [extracellular] <=> H+ [cytosol] + Urocanate [cytosol] (rxn12604; gapfilling)
H+ [extracellular] + 1,2-Propanediol [extracellular] <=> H+ [cytosol] + 1,2-Propanediol [cytosol] (rxn12606; gapfilling)
H+ [cytosol] + Isobutylamine [extracellular] <=> H+ [extracellular] + Isobutylamine [cytosol] (rxn12607; gapfilling)
H+ [extracellular] + gly-asp-L [extracellular] <=> H+ [cytosol] + gly-asp-L [cytosol] (rxn12608; gapfilling)
H+ [extracellular] + Thiourea [extracellular] <=> H+ [cytosol] + Thiourea [cytosol] (rxn12609; gapfilling)
H+ [extracellular] + Glycerol 2-phosphate [extracellular] <=> H+ [cytosol] + Glycerol 2-phosphate [cytosol] (rxn12610; gapfilling)
2 H+ [extracellular] + N-Acetyl-L-glutamate [extracellular] <=> 2 H+ [cytosol] + N-Acetyl-L-glutamate [cytosol] (rxn12612; gapfilling)
H+ [extracellular] + D-Cysteine [extracellular] <=> H+ [cytosol] + D-Cysteine [cytosol] (rxn12613; gapfilling)
2 H+ [extracellular] + Oxalate [extracellular] <=> 2 H+ [cytosol] + Oxalate [cytosol] (rxn12615; gapfilling)
H+ [extracellular] + ala-L-Thr-L [extracellular] <=> H+ [cytosol] + ala-L-Thr-L [cytosol] (rxn12616; gapfilling)
H+ [extracellular] + D-Glucosamine phosphate [extracellular] <=> H+ [cytosol] + D-Glucosamine phosphate [cytosol] (rxn12617; gapfilling)
H+ [extracellular] + Phycite [extracellular] <=> H+ [cytosol] + Phycite [cytosol] (rxn12618; gapfilling)
H+ [extracellular] + Melezitose [extracellular] <=> H+ [cytosol] + Melezitose [cytosol] (rxn12619; gapfilling)
H+ [extracellular] + L-Xylose [extracellular] <=> H+ [cytosol] + L-Xylose [cytosol] (rxn12620; gapfilling)
H+ [cytosol] + Cysteamine [extracellular] <=> H+ [extracellular] + Cysteamine [cytosol] (rxn12622; gapfilling)
H+ [extracellular] + L-Lyxitol [extracellular] <=> H+ [cytosol] + L-Lyxitol [cytosol] (rxn12623; gapfilling)
H+ [extracellular] + L-Sorbose [extracellular] <=> H+ [cytosol] + L-Sorbose [cytosol] (rxn12624; gapfilling)
H+ [cytosol] + L-alanylglycine [extracellular] <=> H+ [extracellular] + L-alanylglycine [cytosol] (rxn12625; gapfilling)
H+ [extracellular] + Glycogen [extracellular] <=> H+ [cytosol] + Glycogen [cytosol] (rxn12627; gapfilling)
H+ [extracellular] + ala-L-asp-L [extracellular] <=> H+ [cytosol] + ala-L-asp-L [cytosol] (rxn12628; gapfilling)
H+ [extracellular] + (S)-2-Aminobutanoate [extracellular] <=> H+ [cytosol] + (S)-2-Aminobutanoate [cytosol] (rxn12629; gapfilling)
H+ [extracellular] + N-Acetyl-D-glucosamine [extracellular] <=> H+ [cytosol] + N-Acetyl-D-glucosamine [cytosol] (rxn12630; gapfilling)
Acyl-CoA [extracellular] <=> Acyl-CoA [cytosol] (rxn12632; gapfilling)
dATP [extracellular] <=> dATP [cytosol] (rxn12647; gapfilling)
dGTP [extracellular] <=> dGTP [cytosol] (rxn12648; gapfilling)
Menaquinone 7 [extracellular] <=> Menaquinone 7 [cytosol] (rxn12664; gapfilling)
NADH [cytosol] + 3 H+ [cytosol] + Menaquinone 7 [cytosol] <=> NAD [cytosol] + 2 H+ [extracellular] + mql7 [cytosol] (rxn12665; gapfilling)
Pyridoxal [extracellular] <=> Pyridoxal [cytosol] (rxn12666; gapfilling)
H2CO3 [extracellular] + Na+ [extracellular] <=> H2CO3 [cytosol] + Na+ [cytosol] (rxn12800; gapfilling)
Sulfate [extracellular] + 2 Na+ [extracellular] <=> Sulfate [cytosol] + 2 Na+ [cytosol] (rxn12811; gapfilling)
Lanosterol [extracellular] <=> Lanosterol [cytosol] (rxn12860; gapfilling)
4,4-dimethylzymosterol [extracellular] <=> 4,4-dimethylzymosterol [cytosol] (rxn12861; gapfilling)
Fecosterol [extracellular] <=> Fecosterol [cytosol] (rxn12862; gapfilling)
Episterol [extracellular] <=> Episterol [cytosol] (rxn12863; gapfilling)
H+ [extracellular] + Oligopeptide [extracellular] <=> H+ [cytosol] + Oligopeptide [cytosol] (rxn13074; gapfilling)
Pyridoxol [extracellular] <=> Pyridoxol [cytosol] (rxn13097; gapfilling)
Sorbose [extracellular] <=> Sorbose [cytosol] (rxn13125; gapfilling)
H+ [extracellular] + beta-D-Fucose [extracellular] <=> H+ [cytosol] + beta-D-Fucose [cytosol] (rxn13126; gapfilling)
H+ [extracellular] + D-Gulitol [extracellular] <=> H+ [cytosol] + D-Gulitol [cytosol] (rxn13127; gapfilling)
H+ [extracellular] + Glucosamine [extracellular] <=> H+ [cytosol] + Glucosamine [cytosol] (rxn13128; gapfilling)
H+ [extracellular] + D-Rhamnose [extracellular] <=> H+ [cytosol] + D-Rhamnose [cytosol] (rxn13129; gapfilling)
2-methylbutyl acetate [cytosol] <=> 2-methylbutyl acetate [extracellular] (rxn13188; gapfilling)
2-Methylbutanal [cytosol] <=> 2-Methylbutanal [extracellular] (rxn13189; gapfilling)
2-methyl-1-butanol [cytosol] <=> 2-methyl-1-butanol [extracellular] (rxn13191; gapfilling)
2-methylpropanal [cytosol] <=> 2-methylpropanal [extracellular] (rxn13193; gapfilling)
2-phenylethanol [extracellular] <=> 2-phenylethanol [cytosol] (rxn13196; gapfilling)
3-Methylbutanal [cytosol] <=> 3-Methylbutanal [extracellular] (rxn13201; gapfilling)
Acetic ester [cytosol] <=> Acetic ester [extracellular] (rxn13214; gapfilling)
Isoamyl acetate [cytosol] <=> Isoamyl acetate [extracellular] (rxn13315; gapfilling)
Isoamyl alcohol [cytosol] <=> Isoamyl alcohol [extracellular] (rxn13316; gapfilling)
isobutyl acetate [cytosol] <=> isobutyl acetate [extracellular] (rxn13318; gapfilling)
Isobutyl alcohol [cytosol] <=> Isobutyl alcohol [extracellular] (rxn13319; gapfilling)
H+ [extracellular] + L-Isoleucine [cytosol] <=> H+ [cytosol] + L-Isoleucine [extracellular] (rxn13321; conditional)
  requires: L-methionine and branched-chain amino acid export protein YjeH
Tryptophol [cytosol] <=> Tryptophol [extracellular] (rxn13324; gapfilling)
H+ [extracellular] + L-Leucine [cytosol] <=> H+ [cytosol] + L-Leucine [extracellular] (rxn13339; conditional)
  requires: L-methionine and branched-chain amino acid export protein YjeH
N,N-bisformyl-dityrosine [cytosol] <=> N,N-bisformyl-dityrosine [extracellular] (rxn13362; gapfilling)
Oxaloacetate [cytosol] <=> Oxaloacetate [extracellular] (rxn13365; gapfilling)
octadecadienoate (n-C18:2) [extracellular] <=> octadecadienoate (n-C18:2) [cytosol] (rxn13366; gapfilling)
Phenethyl acetate [cytosol] <=> Phenethyl acetate [extracellular] (rxn13377; gapfilling)
H+ [cytosol] + Putrescine [extracellular] <=> H+ [extracellular] + Putrescine [cytosol] (rxn13392; gapfilling)
H+ [cytosol] + Spermine [extracellular] <=> H+ [extracellular] + Spermine [cytosol] (rxn13398; gapfilling)
H+ [extracellular] + heptadecanoate (C17:0) [extracellular] <=> H+ [cytosol] + heptadecanoate (C17:0) [cytosol] (rxn13478; gapfilling)
D-Alanine [extracellular] + Na+ [extracellular] <=> D-Alanine [cytosol] + Na+ [cytosol] (rxn13660; gapfilling)
H+ [extracellular] + chromate [extracellular] <=> H+ [cytosol] + chromate [cytosol] (rxn13686; gapfilling)
H2O2 [cytosol] + 2 H+ [cytosol] + 2 Cytochrome c2+ [extracellular] <=> 2 H2O [cytosol] + 2 Cytochrome c3+ [extracellular] (rxn13687; gapfilling)
0.5 O2 [cytosol] + 4 H+ [cytosol] + 2 Cytochrome c2+ [cytosol] => H2O [cytosol] + 2 H+ [extracellular] + 2 Cytochrome c3+ [cytosol] (rxn13688; gapfilling)
2 H+ [cytosol] + 2 Cytochrome c3+ [cytosol] + Ubiquinol-8 [cytosol] <=> 4 H+ [extracellular] + 2 Cytochrome c2+ [cytosol] + Ubiquinone-8 [cytosol] (rxn13689; gapfilling)
  requires: Ubiquinol-cytochrome C reductase iron-sulfur subunit (EC 1.10.2.2) AND Ubiquinol--cytochrome c reductase, cytochrome B subunit (EC 1.10.2.2) AND Ubiquinol-cytochrome C reductase, cytochrome C1 subunit
DMSO [cytosol] + mql7 [extracellular] <=> H2O [cytosol] + Methyl sulfide [cytosol] + Menaquinone 7 [extracellular] (rxn13692; gapfilling)
DMSO [cytosol] + methymenaquinol 7 [extracellular] <=> H2O [cytosol] + Methyl sulfide [cytosol] + methylmenaquinone 7 [extracellular] (rxn13693; gapfilling)
Formate [cytosol] + 2 H+ [extracellular] + methylmenaquinone 7 [extracellular] => CO2 [cytosol] + H+ [cytosol] + methymenaquinol 7 [extracellular] (rxn13700; gapfilling)
Formate [cytosol] + 2 H+ [extracellular] + Menaquinone 7 [extracellular] => CO2 [cytosol] + H+ [cytosol] + mql7 [extracellular] (rxn13701; gapfilling)
2 Fe+3 [cytosol] + mql7 [extracellular] <=> 2 H+ [cytosol] + 2 Fe+2 [cytosol] + Menaquinone 7 [extracellular] (rxn13702; gapfilling)
2 Fe+3 [cytosol] + methymenaquinol 7 [extracellular] <=> 2 H+ [cytosol] + 2 Fe+2 [cytosol] + methylmenaquinone 7 [extracellular] (rxn13703; gapfilling)
Fumarate [cytosol] + mql7 [extracellular] <=> Succinate [cytosol] + Menaquinone 7 [extracellular] (rxn13706; gapfilling)
Fumarate [cytosol] + methymenaquinol 7 [extracellular] <=> Succinate [cytosol] + methylmenaquinone 7 [extracellular] (rxn13707; gapfilling)
Formamide [cytosol] <=> Formamide [extracellular] (rxn13708; gapfilling)
Menaquinone 7 [cytosol] + H2 [extracellular] => mql7 [cytosol] (rxn13715; gapfilling)
H2 [cytosol] + methylmenaquinone 7 [extracellular] => methymenaquinol 7 [extracellular] (rxn13716; gapfilling)
H+ [extracellular] + Mg [cytosol] <=> H+ [cytosol] + Mg [extracellular] (rxn13722; gapfilling)
2 H+ [cytosol] + mql7 [extracellular] + Manganese(IV) oxide [cytosol] <=> 2 H2O [cytosol] + Mn2+ [cytosol] + Menaquinone 7 [extracellular] (rxn13723; gapfilling)
2 H+ [cytosol] + methymenaquinol 7 [extracellular] + Manganese(IV) oxide [cytosol] <=> 2 H2O [cytosol] + Mn2+ [cytosol] + methylmenaquinone 7 [extracellular] (rxn13724; gapfilling)
NADH [cytosol] + 5 H+ [cytosol] + Ubiquinone-8 [cytosol] <=> NAD [cytosol] + 4 H+ [extracellular] + Ubiquinol-8 [cytosol] (rxn13726; gapfilling)
NADH [cytosol] + 5 H+ [cytosol] + Menaquinone 7 [cytosol] <=> NAD [cytosol] + 4 H+ [extracellular] + mql7 [cytosol] (rxn13727; gapfilling)
NADH [cytosol] + 5 H+ [cytosol] + methylmenaquinone 7 [cytosol] <=> NAD [cytosol] + 4 H+ [extracellular] + methymenaquinol 7 [cytosol] (rxn13729; gapfilling)
Nitrate [cytosol] + mql7 [extracellular] <=> H2O [cytosol] + Nitrite [cytosol] + Menaquinone 7 [extracellular] (rxn13732; gapfilling)
Nitrate [cytosol] + methymenaquinol 7 [extracellular] <=> H2O [cytosol] + Nitrite [cytosol] + methylmenaquinone 7 [extracellular] (rxn13733; gapfilling)
2 H+ [cytosol] + Nitrite [cytosol] + 3 methymenaquinol 7 [extracellular] <=> 2 H2O [cytosol] + NH3 [cytosol] + 3 methylmenaquinone 7 [extracellular] (rxn13734; gapfilling)
2 H+ [cytosol] + Nitrite [cytosol] + 3 mql7 [extracellular] <=> 2 H2O [cytosol] + NH3 [cytosol] + 3 Menaquinone 7 [extracellular] (rxn13735; gapfilling)
Sulfite [cytosol] + 3 methymenaquinol 7 [extracellular] <=> 3 H2O [cytosol] + H2S [cytosol] + 3 methylmenaquinone 7 [extracellular] (rxn13746; gapfilling)
H+ [cytosol] + (CH3)3NO [cytosol] + Ubiquinol-8 [extracellular] <=> H2O [cytosol] + (CH3)3N [cytosol] + Ubiquinone-8 [extracellular] (rxn13748; gapfilling)
Tetrathionate [cytosol] + methymenaquinol 7 [extracellular] <=> 2 H2S2O3 [cytosol] + methylmenaquinone 7 [extracellular] (rxn13752; gapfilling)
NADH [cytosol] + H+ [cytosol] + 2 Na+ [cytosol] + Ubiquinone-8 [cytosol] <=> NAD [cytosol] + 2 Na+ [extracellular] + Ubiquinol-8 [cytosol] (rxn13753; gapfilling)
H+ [extracellular] + Arsenate [extracellular] <=> H+ [cytosol] + Arsenate [cytosol] (rxn13759; gapfilling)
Isoprene [extracellular] <=> Isoprene [cytosol] (rxn13765; gapfilling)
S-Ribosylhomocysteine [cytosol] <=> S-Ribosylhomocysteine [extracellular] (rxn13778; gapfilling)
3-4-dihydroxy-2-butanone4-phosphate [cytosol] <=> 3-4-dihydroxy-2-butanone4-phosphate [extracellular] (rxn13779; gapfilling)
2 H+ [extracellular] + Dephospho-CoA [extracellular] <=> 2 H+ [cytosol] + Dephospho-CoA [cytosol] (rxn13781; gapfilling)
NADP [cytosol] + GLCN [extracellular] <=> NADPH [cytosol] + H+ [cytosol] + 2-Dehydro-D-gluconate [extracellular] (rxn13790; gapfilling)
H2O [cytosol] + ATP [cytosol] + GABA [extracellular] => ADP [cytosol] + Phosphate [cytosol] + H+ [cytosol] + GABA [cytosol] (rxn13794; gapfilling)
5-Methylthioadenosine [cytosol] <=> 5-Methylthioadenosine [extracellular] (rxn13799; gapfilling)
L-Ascorbate [extracellular] + H+ [extracellular] <=> L-Ascorbate [cytosol] + H+ [cytosol] (rxn13811; gapfilling)
5'-Deoxyadenosine [cytosol] <=> 5'-Deoxyadenosine [extracellular] (rxn13822; gapfilling)
H2O [cytosol] + ATP [cytosol] + Fe [extracellular] => ADP [cytosol] + Phosphate [cytosol] + Fe [cytosol] + H+ [cytosol] (rxn13831; gapfilling)
H2O [cytosol] + ATP [cytosol] + N-Formyl-L-methionine [extracellular] => ADP [cytosol] + Phosphate [cytosol] + H+ [cytosol] + N-Formyl-L-methionine [cytosol] (rxn13832; gapfilling)
H2O [cytosol] + Gluconolactone [extracellular] <=> H+ [cytosol] + GLCN [extracellular] (rxn13836; gapfilling)
H+ [extracellular] + Glutarate [extracellular] <=> H+ [cytosol] + Glutarate [cytosol] (rxn13837; gapfilling)
H2O [cytosol] + ATP [cytosol] + H+ [cytosol] + K+ [extracellular] => ADP [cytosol] + Phosphate [cytosol] + 2 H+ [extracellular] + K+ [cytosol] (rxn13842; gapfilling)
H2O [cytosol] + ATP [cytosol] + D-Mannose [extracellular] => ADP [cytosol] + Phosphate [cytosol] + H+ [cytosol] + D-Mannose [cytosol] (rxn13849; gapfilling)
H2O [cytosol] + ATP [cytosol] + D-Mannitol [extracellular] => ADP [cytosol] + Phosphate [cytosol] + H+ [cytosol] + D-Mannitol [cytosol] (rxn13853; gapfilling)
H+ [extracellular] + cis,cis-Muconate [extracellular] <=> H+ [cytosol] + cis,cis-Muconate [cytosol] (rxn13854; gapfilling)
H+ [extracellular] + 2-oxohexanedioic acid [extracellular] <=> H+ [cytosol] + 2-oxohexanedioic acid [cytosol] (rxn13865; gapfilling)
H2O [cytosol] + ATP [cytosol] + Pseudomonas aeruginosa A-band lipopolysaccharide [cytosol] => ADP [cytosol] + Phosphate [cytosol] + H+ [cytosol] + Pseudomonas aeruginosa A-band lipopolysaccharide [extracellular] (rxn13875; gapfilling)
H2O [cytosol] + ATP [cytosol] + Phosphonate [extracellular] => ADP [cytosol] + Phosphate [cytosol] + H+ [cytosol] + Phosphonate [cytosol] (rxn13892; gapfilling)
  requires: Phosphonate ABC transporter permease protein phnE1 (TC 3.A.1.9.1) AND Phosphonate ABC transporter ATP-binding protein PtxA (TC 3.A.1.9.1) AND Phosphonate ABC transporter substrate-binding protein AND Phosphonate ABC transporter ATP-binding protein AND Phosphonate ABC transporter permease protein phnE2 (TC 3.A.1.9.1) AND Phosphonate ABC transporter permease protein phnE (TC 3.A.1.9.1) AND Phosphonate ABC transporter permease protein PtxC (TC 3.A.1.9.1) AND Phosphonate ABC transporter substrate-binding protein PtxB (TC 3.A.1.9.1) AND Phosphonate ABC transporter substrate-binding protein PhnD (TC 3.A.1.9.1) AND Phosphonate ABC transporter ATP-binding protein (TC 3.A.1.9.1) AND Phosphonate ABC transporter ATP-binding protein PhnC (TC 3.A.1.9.1) AND Phosphonate ABC transporter permease protein AND Phosphonate ABC transporter phosphate-binding periplasmic component (TC 3.A.1.9.1)
Acetylated Alginate [cytosol] <=> Acetylated Alginate [extracellular] (rxn13920; gapfilling)
2-heptyl-3-hydroxy-4-quinolone [cytosol] <=> 2-heptyl-3-hydroxy-4-quinolone [extracellular] (rxn13924; gapfilling)
Ubiquinol-8 [cytosol] + 2 Cytochrome c3+ [cytosol] => 2 H+ [extracellular] + Ubiquinone-8 [cytosol] + 2 Cytochrome c2+ [cytosol] (rxn14412; conditional)
  requires: Ubiquinol-cytochrome C reductase iron-sulfur subunit (EC 1.10.2.2) AND Ubiquinol--cytochrome c reductase, cytochrome B subunit (EC 1.10.2.2)
Menaquinol 8 [cytosol] + Cytochrome c3+ [cytosol] => 2 H+ [extracellular] + Menaquinone 8 [cytosol] + Cytochrome c2+ [cytosol] (rxn14414; conditional)
  requires: Menaquinone-cytochrome c reductase, cytochrome B subunit AND Menaquinone-cytochrome C reductase iron-sulfur subunit AND Menaquinone-cytochrome C oxidoreductase, cytochrome C subunit
0.5 O2 [cytosol] + 4 H+ [cytosol] + 3 Cytochrome c2+ [cytosol] <=> H2O [cytosol] + 2 H+ [extracellular] + 3 Cytochrome c3+ [cytosol] (rxn14415; conditional)
  requires: Alternative cytochrome c oxidase polypeptide CoxM (EC 1.9.3.1) AND Alternative cytochrome c oxidase polypeptide CoxP (EC 1.9.3.1) AND Alternative cytochrome c oxidase polypeptide CoxO (EC 1.9.3.1) AND Cytochrome c oxidase polypeptide III (EC 1.9.3.1) AND Cytochrome c oxidase polypeptide II (EC 1.9.3.1) AND Cytochrome c oxidase polypeptide I (EC 1.9.3.1) AND Alternative cytochrome c oxidase polypeptide CoxN (EC 1.9.3.1)
Ubiquinol-8 [cytosol] + Cytochrome-bd-ox [cytosol] => 2 H+ [extracellular] + Ubiquinone-8 [cytosol] + Cytochrome-bd-red [cytosol] (rxn14418; conditional)
  requires: Cytochrome d ubiquinol oxidase subunit II (EC 1.10.3.-) AND Cytochrome d ubiquinol oxidase subunit I (EC 1.10.3.-)
0.5 O2 [cytosol] + 4 H+ [cytosol] + Cytochrome-bd-red [cytosol] => H2O [cytosol] + 2 H+ [extracellular] + Cytochrome-bd-ox [cytosol] (rxn14419; conditional)
  requires: Cytochrome d ubiquinol oxidase subunit II (EC 1.10.3.-) AND Cytochrome d ubiquinol oxidase subunit I (EC 1.10.3.-)
Menaquinol 8 [cytosol] + Cytochrome-bd-ox [cytosol] => 2 H+ [extracellular] + Menaquinone 8 [cytosol] + Cytochrome-bd-red [cytosol] (rxn14420; conditional)
  requires: Cytochrome d ubiquinol oxidase subunit II (EC 1.10.3.-) AND Cytochrome d ubiquinol oxidase subunit I (EC 1.10.3.-)
Ubiquinol-8 [cytosol] + Cytochrome-bo-ox [cytosol] => 2 H+ [extracellular] + Ubiquinone-8 [cytosol] + Cytochrome-bo-red [cytosol] (rxn14421; conditional)
  requires: Cytochrome O ubiquinol oxidase subunit I (EC 1.10.3.-) AND Cytochrome O ubiquinol oxidase subunit II (EC 1.10.3.-) AND Cytochrome O ubiquinol oxidase subunit IV (EC 1.10.3.-) AND Cytochrome O ubiquinol oxidase subunit III (EC 1.10.3.-)
0.5 O2 [cytosol] + 4 H+ [cytosol] + Cytochrome-bo-red [cytosol] => H2O [cytosol] + 2 H+ [extracellular] + Cytochrome-bo-ox [cytosol] (rxn14422; conditional)
  requires: Cytochrome O ubiquinol oxidase subunit I (EC 1.10.3.-) AND Cytochrome O ubiquinol oxidase subunit II (EC 1.10.3.-) AND Cytochrome O ubiquinol oxidase subunit IV (EC 1.10.3.-) AND Cytochrome O ubiquinol oxidase subunit III (EC 1.10.3.-)
Menaquinol 8 [cytosol] + Cytochrome-aa-ox [cytosol] => 2 H+ [extracellular] + Menaquinone 8 [cytosol] + Cytochrome-aa-red [cytosol] (rxn14423; conditional)
  requires: Cytochrome aa3-600 menaquinol oxidase subunit III AND Cytochrome aa3-600 menaquinol oxidase subunit II AND Cytochrome aa3-600 menaquinol oxidase subunit IV AND Cytochrome aa3-600 menaquinol oxidase subunit I
0.5 O2 [cytosol] + 4 H+ [cytosol] + Cytochrome-aa-red [cytosol] => H2O [cytosol] + 2 H+ [extracellular] + Cytochrome-aa-ox [cytosol] (rxn14424; conditional)
  requires: Cytochrome aa3-600 menaquinol oxidase subunit III AND Cytochrome aa3-600 menaquinol oxidase subunit II AND Cytochrome aa3-600 menaquinol oxidase subunit IV AND Cytochrome aa3-600 menaquinol oxidase subunit I
Ubiquinol-8 [cytosol] + Cytochrome-cbb-ox [cytosol] => 2 H+ [extracellular] + Ubiquinone-8 [cytosol] + Cytochrome-cbb-red [cytosol] (rxn14425; conditional)
  requires: Type cbb3 cytochrome oxidase biogenesis protein CcoH AND Cytochrome c oxidase (cbb3-type) subunit CcoN (EC 1.9.3.1) AND Type cbb3 cytochrome oxidase biogenesis protein CcoG, involved in Cu oxidation AND Cytochrome c oxidase (cbb3-type) subunit CcoQ (EC 1.9.3.1) AND Type cbb3 cytochrome oxidase biogenesis protein CcoI AND Cytochrome c oxidase (cbb3-type) subunit CcoO (EC 1.9.3.1) AND Type cbb3 cytochrome oxidase biogenesis protein CcoS, involved in heme b insertion AND Cytochrome c oxidase (cbb3-type) subunit CcoP (EC 1.9.3.1)
0.5 O2 [cytosol] + 4 H+ [cytosol] + Cytochrome-cbb-red [cytosol] => H2O [cytosol] + 2 H+ [extracellular] + Cytochrome-cbb-ox [cytosol] (rxn14426; conditional)
  requires: Type cbb3 cytochrome oxidase biogenesis protein CcoH AND Cytochrome c oxidase (cbb3-type) subunit CcoN (EC 1.9.3.1) AND Type cbb3 cytochrome oxidase biogenesis protein CcoG, involved in Cu oxidation AND Cytochrome c oxidase (cbb3-type) subunit CcoQ (EC 1.9.3.1) AND Type cbb3 cytochrome oxidase biogenesis protein CcoI AND Cytochrome c oxidase (cbb3-type) subunit CcoO (EC 1.9.3.1) AND Type cbb3 cytochrome oxidase biogenesis protein CcoS, involved in heme b insertion AND Cytochrome c oxidase (cbb3-type) subunit CcoP (EC 1.9.3.1)
3 H+ [extracellular] + Nitrate [cytosol] + Cytochrome c2+ [cytosol] => H2O [cytosol] + Nitrite [cytosol] + Cytochrome c3+ [cytosol] (rxn14427; conditional)
  requires: Respiratory nitrate reductase beta chain (EC 1.7.99.4) AND Respiratory nitrate reductase gamma chain (EC 1.7.99.4) AND Respiratory nitrate reductase delta chain (EC 1.7.99.4) AND Respiratory nitrate reductase subunit, conjectural (EC 1.7.99.4) AND Assimilatory nitrate reductase large subunit (EC:1.7.99.4) AND Periplasmic nitrate reductase precursor (EC 1.7.99.4) AND Nitrate reductase cytochrome c550-type subunit AND Periplasmic nitrate reductase (EC 1.7.99.4) AND Respiratory nitrate reductase alpha chain (EC 1.7.99.4)
H2O [cytosol] + ATP [cytosol] + Chitobiose [extracellular] => ADP [cytosol] + Phosphate [cytosol] + H+ [cytosol] + Chitobiose [cytosol] (rxn18486; conditional)
  requires: Chitobiose ABC transporter, permease protein 2 AND Chitobiose ABC transporter, substrate-binding protein AND Chitobiose ABC transporter, ATP-binding protein 2 AND Chitobiose ABC transporter, permease protein 1 AND Chitobiose ABC transporter, ATP-binding protein 1
H2O [cytosol] + ATP [cytosol] + Sucrose [extracellular] => ADP [cytosol] + Phosphate [cytosol] + H+ [cytosol] + Sucrose [cytosol] (rxn18575; conditional)
  requires: Sucrose ABC transporter, substrate-binding protein AND Sucrose ABC transporter, permease protein 1 AND Sucrose ABC transporter, permease protein 2
Phosphoenolpyruvate [cytosol] + Chitobiose [extracellular] => Pyruvate [cytosol] + chitobiose-6-phosphate [cytosol] (rxn27342; conditional)
  requires: PTS system, N,N'-diacetylchitobiose-specific IIA component (EC 2.7.1.196) AND PTS system, N,N'-diacetylchitobiose-specific IIB component (EC 2.7.1.69) AND PTS system, chitobiose-specific IIA component AND PTS system, chitobiose-specific IIC component AND PTS system, N,N'-diacetylchitobiose-specific IIC component AND PTS system, N,N'-diacetylchitobiose-specific IIA component AND PTS system, chitobiose-specific IIA component (EC 2.7.1.69) AND PTS system, N,N'-diacetylchitobiose-specific IIA component (EC 2.7.1.69) AND PTS system, N,N'-diacetylchitobiose-specific IIB component (EC 2.7.1.196) AND PTS system, chitobiose-specific IIC component (EC 2.7.1.69) AND PTS system, chitobiose-specific IIB component (EC 2.7.1.69) AND PTS system, chitobiose-specific IIB component
Formate [cytosol] + Oxalate [extracellular] <=> Formate [extracellular] + Oxalate [cytosol] (rxn27362; conditional)
  requires: Oxalate/formate antiporter OR Major facilitator:Oxalate:Formate Antiporter OR Possible oxalate/formate antiporter OR Putative oxalate/formate antiporter
H+ [extracellular] + 4-Hydroxybenzoate [cytosol] <=> H+ [cytosol] + 4-Hydroxybenzoate [extracellular] (rxn29120; conditional)
  requires: AaeAB efflux system for hydroxylated, aromatic carboxylic acids, inner membrane subunit AaeB AND AaeAB efflux system for hydroxylated, aromatic carboxylic acids, membrane fusion component AaeA
H2O [cytosol] + ATP [cytosol] + Dulcose [extracellular] => ADP [cytosol] + Phosphate [cytosol] + H+ [cytosol] + Dulcose [cytosol] (rxn29768; conditional)
  requires: Galactitol/D-altritol ABC transporter, permease protein 2 AND Galactitol/D-altritol ABC transporter, substrate-binding protein AND Galactitol/D-altritol ABC transporter, ATP-binding protein AND Galactitol/D-altritol ABC transporter, permease protein 1
H2O [cytosol] + ATP [cytosol] + Glycerol [extracellular] => ADP [cytosol] + Phosphate [cytosol] + H+ [cytosol] + Glycerol [cytosol] (rxn29769; conditional)
  requires: Glycerol ABC transporter, permease protein GlpQ AND Glycerol ABC transporter, substrate-binding protein GlpV AND Glycerol ABC transporter, permease protein GlpP AND Glycerol ABC transporter, permease component AND Glycerol ABC transporter, ATP-binding protein GlpT AND Glycerol ABC transporter, ATP-binding protein GlpS
H2O [cytosol] + ATP [cytosol] + Xylitol [extracellular] => ADP [cytosol] + Phosphate [cytosol] + H+ [cytosol] + Xylitol [cytosol] (rxn29780; conditional)
  requires: Xylitol ABC transporter, periplasmic substrate-binding protein AND Xylitol ABC transporter, permease component AND Xylitol ABC transporter, ATP-binding component
H2O [cytosol] + ATP [cytosol] + Ciliatine [extracellular] => ADP [cytosol] + Phosphate [cytosol] + H+ [cytosol] + Ciliatine [cytosol] (rxn30453; conditional)
  requires: 2-aminoethylphosphonate ABC transporter permease protein II (TC 3.A.1.9.1) AND 2-aminoethylphosphonate ABC transporter permease protein I (TC 3.A.1.9.1) AND 2-aminoethylphosphonate ABC transporter periplasmic binding component (TC 3.A.1.9.1) AND 2-aminoethylphosphonate ABC transporter permease protein AND 2-aminoethylphosphonate ABC transporter substrate-binding protein AND 2-aminoethylphosphonate ABC transporter ATP-binding protein (TC 3.A.1.9.1)
Methanamine [cytosol] <=> Methanamine [extracellular] (rxn31759; conditional)
  requires: Monomethylamine permease
(CH3)2NH [cytosol] <=> (CH3)2NH [extracellular] (rxn33011; conditional)
  requires: Dimethylamine permease
n-Butanol [cytosol] <=> n-Butanol [extracellular] (rxn39175; spontaneous)
Fe+3 [extracellular] + Reduced-Rusticyanins [cytosol] <=> Fe+2 [extracellular] + Oxidized-Rusticyanins [cytosol] (rxn42163; conditional)
  requires: Rusticyanin AND iron:rusticyanin reductase (EC 1.16.98.1)
H+ [extracellular] + Arsenite [cytosol] <=> H+ [cytosol] + Arsenite [extracellular] (rxn42976; conditional)
  requires: Arsenite/antimonite:H+ antiporter ArsB
Zn2+ [extracellular] + H+ [extracellular] <=> Zn2+ [cytosol] + H+ [cytosol] (rxn43657; conditional)
  requires: Metal transporter, ZIP family AND Zinc transporter zupT AND putative ZIP domain zinc transporter AND zinc/iron permease AND Zinc transporter, ZIP family AND zinc transporter AND ZIP zinc transporter family protein
H+ [extracellular] + L-Valine [cytosol] <=> H+ [cytosol] + L-Valine [extracellular] (rxn44043; conditional)
  requires: L-methionine and branched-chain amino acid export protein YjeH
H+ [extracellular] + Pseudouridine [extracellular] <=> H+ [cytosol] + Pseudouridine [cytosol] (rxn44358; conditional)
  requires: Pseudouridine transporter PsuT (putative)
2 H+ [extracellular] + Li+ [cytosol] <=> 2 H+ [cytosol] + Li+ [extracellular] (rxn46534; conditional)
  requires: Na+ or Li+/H+ antiporter NhaB
5 H2O [cytosol] + H2S2O3 [cytosol] + 4 Cytochrome c3+ [cytosol] <=> 2 Sulfate [cytosol] + H+ [cytosol] + 10 H+ [extracellular] + 4 Cytochrome c2+ [cytosol] (rxn48583; conditional)
  requires: (Periplasmic sulfane dehydrogenase, molybdopterin-containing subunit SoxC AND Sulfur oxidation protein SoxZ AND Sulfur oxidation protein SoxX AND Periplasmic sulfane dehydrogenase, diheme c-type cytochrome subunit SoxD AND Sulfur oxidation protein SoxB AND Sulfur oxidation protein SoxY) OR Sulfur oxidation cycle carrier protein SoxY-Cys110-persulfide--sulfur compound transferase, SoxA subunit OR Sulfur oxidation cycle carrier protein, SoxY subunit OR Sulfur oxidation cycle carrier protein SoxY-Cys110-persulfide--sulfur compound transferase, SoxX subunit OR Sulfur oxidation cycle carrier protein, SoxZ subunit OR SoxZY-persulfide-sulfonate hydrolase, SoxB
10 H2O [cytosol] + Tetrathionate [cytosol] + 7 Cytochrome c3+ [cytosol] <=> 4 Sulfate [cytosol] + 20 H+ [extracellular] + 7 Cytochrome c2+ [cytosol] (rxn48586; conditional)
  requires: thiosulfate dehydrogenase (EC 1.8.2.2)